# 1-Hydroxy-3-oxo-steroid + Acceptor <=> Steroid 1,3-dione + Reduced acceptor
KEGG reaction R12680

## Equation
1-Hydroxy-3-oxo-steroid + Acceptor <=> Steroid 1,3-dione + Reduced acceptor

## Compounds
Acceptor (C00028)
Reduced acceptor (C00030)
Steroid 1,3-dione (C22326, C19H28O2)
1-Hydroxy-3-oxo-steroid (C22327, C19H30O2)

## Enzymes
3-oxo-Delta1-steroid hydratase/dehydrogenase (EC 1.17.99.11)

## Comment
the second step of two-step reaction (see R12678, R12679+R12680)
